# ITGB1+ITGAV
Organism: Homo sapiens

Ligands in cell-cell communication lists:
- FN1 (Fibronectin): listed by CellPhoneDB v5, ICELLNET v2; Adhesion by Fibronectin; adhesion-adhesion; ECM interaction: FN1; PMID 33731188, 8314844
- L1CAM (Neural cell adhesion molecule L1): listed by CellPhoneDB v5; Adhesion by L1CAM; ligand-receptor
- SPP1 (Osteopontin): listed by ICELLNET v2; Cell adhesion; PMID 10673366
- VTN (Vitronectin): listed by CellPhoneDB v5; Adhesion by Vitronectin; ligand-receptor